microRNA: mmu-miR-654-5p
Species: Mus musculus
Database: miRTarBase
Content: experimentally tested microRNA to target interactions; genes are those of the organism named

Weak evidence from HITS-CLIP, PMID 21258322 (1):
Gucy2f

Weak evidence from HITS-CLIP, PMID 23142080 (3):
- Khdc1b (KH domain containing 1B)
- Lrrc58 (leucine rich repeat containing 58)
- Nfic (nuclear factor I/C)

Weak evidence from HITS-CLIP, PMID 23597149 (1):
Fkbp6
